Caption: Solid arrows indicate steps for which a biosynthetic gene has been discovered, and dashed arrows indicate proposed step reactions and the catalyzing enzymes are unknown. The red color shows the newly formed structures at each step. U6P umbelliferone-6-prenyltransferase, U8P umbelliferone-8-prenyltransferase, MS marmesin synthetase; CS columbianetin synthetase, PS psoraien synthetase, AS angelicin synthetase, P5H psoraien-5-hydroxylase, P8H psoraien-8-hydroxylase, PT prenyltransferase, BMT bergaptol O-methyltransferase, XMT xanthotoxol O-methyltransferase, B8H bergapten-8-hydroxylase, X5H xanthotoxin-5-hydroxylase, OMT O-methyltransferase
Paper: Integrative multi-omics data provide insights into the biosynthesis of furanocoumarins and mechanisms regulating their accumulation in Angelica dahurica. Jiaojiao Ji, et al. Commun Biol. 2025;8(NA). PMC12019236, F1
Pathway figure: Furanocoumarin biosynthetic pathway and the validated catalytic enzymes in the Apiaceae, Moraceae, Rutaceae, and Brassicaceae families
